# Osteochondrodysplasia, brachydactyly, and overlapping malformed digits
KEGG disease H02801
Category: Congenital malformation

Osteochondrodysplasia, brachydactyly, and overlapping malformed digits (OCBMD) is a rare autosomal recessive disease characterized by an unusual combination of highly variable skeletal defects in vertebrae and leg bones, and additionally hand and foot malformations. It has been reported that mutations in CHST11 cause this disease. CHST11 is a membrane protein of Golgi that catalyzes chondroitin sulfation. Chondroitin sulfate is the predominant proteoglycan in cartilage, and its sulfation is important in the developing growth plate of cartilage.

Genes:
* CHST11 (carbohydrate sulfotransferase 11)

Classification:
* Human diseases in ICD-11 classification > 20 Developmental anomalies > Multiple developmental anomalies or syndromes > LD24  Syndromes with skeletal anomalies as a major feature

Cross-references:
* ICD-11: LD24.Y
* OMIM: 618167

References:
* Chopra SS et al. Inherited CHST11/MIR3922 deletion is associated with a novel recessive syndrome presenting with skeletal malformation and malignant lymphoproliferative disease. Mol Genet Genomic Med 3:413-23 (2015) doi:10.1002/mgg3.152
* Shabbir RMK et al. Homozygous CHST11 mutation in chondrodysplasia, brachydactyly, overriding digits, clino-symphalangism and synpolydactyly. J Med Genet 55:489-496 (2018) doi:10.1136/jmedgenet-2017-105003
